2-carboxy-1,4-naphthoquinol biosynthesis

Organisms with evidence: Arabidopsis thaliana col, Bacillus subtilis, Enterococcus faecalis, Escherichia coli K-12 substr. MG1655, Galium mollugo, Mycobacterium avium complex (MAC), Mycobacterium fortuitum, Mycobacterium kansasii, Mycobacterium phlei, Mycobacterium tuberculosis, Rubia tinctorum, Synechocystis sp. PCC 6803
Source: MetaCyc

Identifier: PWY-5837
Pathway class: 1,4-Dihydroxy-2-Naphthoate Biosynthesis
Part of: superpathway of chorismate metabolism; superpathway of menaquinol-8 biosynthesis I; superpathway of menaquinol-7 biosynthesis; superpathway of menaquinol-9 biosynthesis; superpathway of menaquinol-6 biosynthesis; superpathway of demethylmenaquinol-6 biosynthesis I; superpathway of demethylmenaquinol-8 biosynthesis I; superpathway of demethylmenaquinol-9 biosynthesis; superpathway of phylloquinol biosynthesis; superpathway of menaquinol-10 biosynthesis; superpathway of menaquinol-11 biosynthesis; superpathway of menaquinol-12 biosynthesis; superpathway of menaquinol-13 biosynthesis
Linked pathways: 1,4-dihydroxy-2-naphthoate -> demethylmenaquinol-8 biosynthesis I
Expected taxonomic range: Viridiplantae; Bacteria
Key reactions: o-succinylbenzoate-CoA ligase
References: PMID 7022156, 7262311, 11157962

Summary:
1,4-dihydroxy-2-naphthoate is a branch point metabolite leading to the biosynthesis of menaquinone (vitamin K2, in bacteria), phylloquinone (vitamin K1 in plants), and many plant pigments, including some two-ring naphthoquinones (such as lawsone and juglone) and the three-ring anthraquinones (such as alizarin and munjistin). These pigments are mostly found in Rubiaceae, where at least some of them are phytoalexins involved in plant defense. Many of these pigments were used as dyes since the early human history.

The benzenoid ring (or A ring) of 1,4-dihydroxy-2-naphthoate is derived from chorismate, derived via the shikimate pathway. The quinone ring (or B ring) is formed by addition of 2-oxoglutarate.

Reaction steps:
1. chorismate <=> isochorismate (EC 5.4.4.2; ISOCHORSYN-RXN)
   enzyme: isochorismate synthase [Arabidopsis thaliana], encoded by ICS1 (At1g74710); located in chloroplast
   enzyme: isochorismate synthase [Pseudomonas aeruginosa], encoded by pchA (PA4231)
   enzyme: vibriobactin-specific isochorismate synthase [Vibrio cholerae], encoded by vibC (VC_0773)
   enzyme: isochorismate synthase [Bacillus subtilis], encoded by menF (BSU30830), dhbC (BSU31990)
   enzyme: isochorismate synthase, gene not recorded; cofactors: Mg2+
   enzyme: isochorismate synthase [Escherichia coli], encoded by entC (b0593); cofactors: Mg2+
   enzyme: isochorismate synthase [Escherichia coli], encoded by menF (b2265); cofactors: Mg2+; inhibited by N-ethylmaleimide, 2-mercaptoethanol, L-dithiothreitol; located in cytosol
   enzyme: isochorismate synthase [Yersinia enterocolitica], encoded by irp9 (Q9X9I8)
   enzyme: isochorismate synthase [Catharanthus roseus], encoded by ICS
2. H+ + isochorismate + 2-oxoglutarate => 2-succinyl-5-enolpyruvoyl-6-hydroxy-3-cyclohexene-1-carboxylate + CO2 (EC 2.2.1.9; 2.5.1.64-RXN)
   enzyme: 2-succinyl-6-hydroxy-2,4-cyclohexadiene-1-carboxylate synthase, gene not recorded (protein PHYLLO [multifunctional])
   enzyme: 2-succinyl-5-enolpyruvyl-6-hydroxy-3-cyclohexene-1-carboxylate synthase [Bacillus subtilis], encoded by menD (BSU30820)
   enzyme: 2-succinyl-5-enolpyruvyl-6-hydroxy-3-cyclohexene-1-carboxylate synthase, gene not recorded; cofactors: thiamine diphosphate, Mn2+
   enzyme: 2-succinyl-5-enolpyruvyl-6-hydroxy-3-cyclohexene-1-carboxylate synthase [Escherichia coli], encoded by menD (b2264); cofactors: thiamine diphosphate, Mg2+, Mn2+; inhibited by tetrahydrothiamine diphosphate
   enzyme: 2-succinyl-5-enolpyruvyl-6-hydroxy-3-cyclohexene-1-carboxylate synthase [Enterococcus faecalis], encoded by menD (EF_0448)
   enzyme: 2-succinyl-5-enolpyruvyl-6-hydroxy-3-cyclohexene-1-carboxylate synthase [Synechocystis sp. PCC 6803], encoded by menD (sll0603)
   enzyme: 2-succinyl-5-enolpyruvyl-6-hydroxy-3-cyclohexene-1-carboxylate synthase [Arabidopsis thaliana], encoded by PHYLLO; located in chloroplast
3. 2-succinyl-5-enolpyruvoyl-6-hydroxy-3-cyclohexene-1-carboxylate => (1R,6R)-6-hydroxy-2-succinylcyclohexa-2,4-diene-1-carboxylate + pyruvate (EC 4.2.99.20; RXN-9310)
   enzyme: (1R,6R)-2-succinyl-6-hydroxy-2,4-cyclohexadiene-1-carboxylate synthase [Escherichia coli], encoded by menH (b2263); located in cytosol
   enzyme: (1R,6R)-2-succinyl-6-hydroxy-2,4-cyclohexadiene-1-carboxylate synthase, gene not recorded (protein PHYLLO [multifunctional])
   enzyme: (1R,6R)-2-succinyl-6-hydroxy-2,4-cyclohexadiene-1-carboxylate synthase [Arabidopsis thaliana], encoded by PHYLLO; located in chloroplast
4. (1R,6R)-6-hydroxy-2-succinylcyclohexa-2,4-diene-1-carboxylate => 2-succinylbenzoate + H2O (EC 4.2.1.113; O-SUCCINYLBENZOATE-COA-SYN-RXN)
   enzyme: o-succinylbenzoate synthase, gene not recorded (protein PHYLLO [multifunctional])
   enzyme: o-succinylbenzoate synthase [Escherichia coli], encoded by menC (b2261); cofactors: Mg2+; located in cytosol
   enzyme: O-succinylbenzoate synthase, gene not recorded; cofactors: thiamine diphosphate, Mn2+
   enzyme: o-succinylbenzoate synthase [Bacillus subtilis], encoded by menC (BSU30780)
   enzyme: o-succinylbenzoate synthase [Arabidopsis thaliana], encoded by PHYLLO; located in chloroplast
5. 2-succinylbenzoate + coenzyme A + ATP => 4-(2'-carboxyphenyl)-4-oxobutyryl-CoA + AMP + diphosphate (EC 6.2.1.26; O-SUCCINYLBENZOATE-COA-LIG-RXN)
   enzyme: 2-succinylbenzoate--CoA ligase [Enterococcus faecalis], encoded by menE (EF_0446)
   enzyme: o-succinylbenzoate--CoA ligase [Synechocystis sp. PCC 6803], encoded by menE (Q55182)
   enzyme: 2-succinylbenzoate--CoA ligase [Bacillus subtilis], encoded by menE (BSU30790)
   enzyme: o-succinylbenzoate—CoA ligase [Escherichia coli], encoded by menE (b2260); cofactors: Mg2+; inhibited by Fe2+, Hg2+, diethylpyrocarbonate; located in cytosol
6. H+ + 4-(2'-carboxyphenyl)-4-oxobutyryl-CoA => 1,4-dihydroxy-2-naphthoyl-CoA + H2O (EC 4.1.3.36; NAPHTHOATE-SYN-RXN)
   enzyme: naphthoyl-CoA synthase [Bacillus subtilis], encoded by menB (BSU30800)
   enzyme: 1,4-dihydroxy-2-naphthoyl-CoA synthase [Escherichia coli], encoded by menB (b2262); cofactors: hydrogencarbonate; inhibited by 1,4-dihydroxy-2-naphthoyl-CoA (competitive), nitrate (competitive); located in cytosol
   enzyme: naphthoyl-CoA synthase [Synechocystis sp. PCC 6803], encoded by menB (P73495)
   enzyme: naphthoyl-CoA synthase [Mycobacterium tuberculosis], encoded by menB (Rv0548c)
7. 1,4-dihydroxy-2-naphthoyl-CoA + H2O => H+ + 1,4-dihydroxy-2-naphthoate + coenzyme A (EC 3.1.2.28; RXN-9311)
   enzyme: 1,4-dihydroxy-2-naphthoyl-CoA thioesterase, gene not recorded (protein DHNA-CoA thioesterase)
   enzyme: 1,4-dihydroxy-2-naphthoyl-CoA thiolesterase, gene not recorded (protein PHYLLO [multifunctional])
   enzyme: 1,4-dihydroxy-2-naphthoyl-CoA hydrolase [Synechocystis sp. PCC 6803], encoded by slr0204
   enzyme: 1,4-dihydroxy-2-naphthoyl-CoA thioesterase [Arabidopsis thaliana], encoded by DHNAT2 (At5g48950); located in peroxisome
   enzyme: 1,4-dihydroxy-2-naphthoyl-CoA hydrolase [Escherichia coli], encoded by menI (b1686); located in cytosol
   enzyme: 1,4-dihydroxy-2-naphthoyl-CoA hydrolase [Arabidopsis thaliana], encoded by DHNAT1; located in peroxisome
   enzyme: 1,4-dihydroxy-2-naphthoyl-CoA hydrolase [Arabidopsis thaliana], encoded by PHYLLO; located in chloroplast

Genes (18): ICS1, pchA, vibC, menF, entC, dhbC, irp9, ICS, menD, PHYLLO, menH, menC, menE, menB, slr0204, DHNAT2, menI, DHNAT1
